Neu5Ac (cpd00232) in ModelSEED biochemistry

formula C11H18NO9, charge -1, mass 308.0; SMILES CC(=O)N[C@H]1[C@H]([C@H](O)[C@H](O)CO)OC(O)(C(=O)[O-])C[C@@H]1O; InChIKey SQVRNKJHWKZAKO-LUWBGTNYSA-M

Synonyms: 5-Acetamido-3,5-dideoxy-D-glycero-D-galacto-2-nonulosonic acid; 5-acetamido-3,5-dideoxy-D-galacto-non-2-ulopyranosonate; 5-acetamido-3,5-dideoxy-D-glycero-D-galacto-2-nonulosonic acid; 5-acetamido-3,5-dideoxy-D-glycero-D-galacto-non-2-ulopyranosonic acid; N-acetylneuraminate; N-acetylneuraminic acid; N-ACETYLNEURAMINATE; N-Acetylneuraminate

KEGG C00270; MetaCyc N-ACETYLNEURAMINATE; ChEBI 35418; BiGG acnam

Formed in:
- H2O + Phosphoenolpyruvate + N-Acetyl-D-mannosamine => Phosphate + Neu5Ac (rxn01316, EC 2.5.1.56, 4.1.3.19)
- H2O + N-Acetylneuraminate 9-phosphate <=> Phosphate + Neu5Ac (rxn01317, EC 3.1.3.29)
- H2O + N-Acetyl-O-acetylneuraminate <=> Acetate + H+ + Neu5Ac (rxn01321, EC 3.1.1.53)
- H2O + GT1b <=> Neu5Ac + GD1b (rxn03467, EC 3.2.1.18)
- H+ [outside] + Neu5Ac [outside] <=> H+ [inside] + Neu5Ac [inside] (rxn05487)
- H2O + GM2 <=> Neu5Ac + GA2 (rxn06752, EC 3.2.1.18)
- H2O => Neu5Ac (rxn07009, EC 3.2.1.18)
- Neu5Ac [inside] <=> Neu5Ac [outside] (rxn08051)
- H2O + N-Acetyl-9-O-acetylneuraminate => Acetate + H+ + Neu5Ac (rxn14320, EC 3.1.1.53)
- H2O + N-Acetyl-4-O-acetylneuraminate => Acetate + H+ + Neu5Ac (rxn14365, EC 3.1.1.53)
- H2O + Sialyloligosaccharides <=> Neu5Ac + Oligosaccharides (rxn17946, EC 3.2.1.18)
- H2O + Phosphoenolpyruvate + N-acetyl-beta-D-mannosamine => Phosphate + Neu5Ac (rxn20230, EC 2.5.1.56)
- H2O + N-ACETYL-O-ACETYLNEURAMINATE => Acetate + H+ + Neu5Ac (rxn27203, EC 3.1.1.53)
- H2O [inside] + ATP [inside] + Neu5Ac [outside] => ADP [inside] + Phosphate [inside] + H+ [inside] + Neu5Ac [inside] (rxn29775)
- H2O + sialyl-28-sialyl-glycoside <=> Neu5Ac + N-ACETYLNEURAMINATE-GLYCOSIDES (rxn42863, EC 3.2.1.129)
- H2O + Phosphoenolpyruvate + N-acetyl-D-mannosamine => Phosphate + Neu5Ac (rxn49271)
- H2O + N-acetyl-9-O-acetylneuraminate => Acetate + H+ + Neu5Ac (rxn49491)
- H2O + N-acetyl-4-O-acetylneuraminate => Acetate + H+ + Neu5Ac (rxn49690)
- H2O + ganglioside GT1b <=> Neu5Ac + ganglioside GD1b (rxn52518)
- H2O + ganglioside GD1a <=> Neu5Ac + ganglioside GM1 (rxn52519)
- H2O + Neu5Ac-alpha2->3Gal-beta1->4GlcNAc-beta1->3Gal-beta1->4Glc-beta1- >1'Cer <=> Neu5Ac + a neolactoside nLc4Cer(d18:1(4E)) (rxn52520)
- H2O + ganglioside GM1 <=> Neu5Ac + ganglioside GA1 (rxn52523)
- H2O + ganglioside GD1b <=> Neu5Ac + ganglioside GM1 (rxn52524)
- H2O + ganglioside GM2 (d18:1(4E)/18:0) => Neu5Ac + ganglioside GA2 (d18:1(4E)/18:0) (rxn52530)
- H2O + GD1b <=> Neu5Ac + GM1 (rxn52546)
- H2O + GM1 <=> Neu5Ac + CPD-19631 (rxn52547)
- H2O + ganglioside GD3 <=> Neu5Ac + ganglioside GM3 (rxn52556)
- H2O + GD3 <=> Neu5Ac + GM3 (rxn52557)
- H2O + ganglioside GM3 <=> Neu5Ac + beta-D-galactosyl-(1->4)-beta-D-glucosyl-(1<->1)-ceramide (rxn52558)
- H2O + ganglioside GD1b(d18:1(4E)/18:0) => Neu5Ac + ganglioside GM1 (d18:1(4E)/18:0) (rxn52562)
- H2O + N-acetyl-alpha-neuraminyl-(2->8)-N-acetyl-alpha-neuraminyl-(2->3)-beta-D-galactosyl-(1->4)-beta-D-glucosyl-(1<->1)-N-(octadecanoyl)-sphing-4-enine => Neu5Ac + N-acetyl-alpha-neuraminyl-(2->3)-beta-D-galactosyl-(1->4)-beta-D-glucosyl-(1<->1)-N-(octadecanoyl)-sphing-4-enine (rxn52565)
- H2O + ganglioside GM2 <=> Neu5Ac + N-acetyl-beta-D-galactosaminyl-(1->4)-beta-D-galactosyl-(1->4)-beta-D-glucosyl-(1<->1')-ceramide (rxn52566)
- H2O + ganglioside GM1b <=> Neu5Ac + ganglioside GA1 (rxn52628)
- H2O + ganglioside GM1b (d18:1(4E)) <=> Neu5Ac + CPD-19631 (rxn52629)
- H2O + ganglioside GT1a <=> Neu5Ac + ganglioside GD1a (rxn52630)
- H2O + GT1a <=> Neu5Ac + GD1a (rxn52631)
- H2O + ganglioside GP1c <=> Neu5Ac + ganglioside GQ1c (rxn52642)
- H2O + Ganglioside-GP1c <=> Neu5Ac + Ganglioside-GQ1c (rxn52643)
- H2O + Ganglioside-GQ1c <=> Neu5Ac + Ganglioside-GT1c (rxn52644)
- H2O + N-acetyl-alpha-neuraminosyl-(2->3)-beta-D-galactosyl-(1->4)-D-glucose => LACT + Neu5Ac (rxn55728)
- H2O + 3'-sialyllactose => LACT + Neu5Ac (rxn59914)
- H2O + 6'-sialyllactose => LACT + Neu5Ac (rxn60478)
Consumed in:
- CTP + Neu5Ac => PPi + CMP-N-acetylneuraminate (rxn00827, EC 2.7.7.43)
- Acetyl-CoA + Neu5Ac <=> CoA + N-Acetyl-4-O-acetylneuraminate (rxn01318, EC 2.3.1.44)
- Acetyl-CoA + Neu5Ac <=> CoA + N-Acetyl-7-O-acetylneuraminate (rxn01319, EC 2.3.1.45)
- Acetyl-CoA + Neu5Ac <=> CoA + N-Acetyl-9-O-acetylneuraminate (rxn01320, EC 2.3.1.45)
- Neu5Ac <=> Pyruvate + N-Acetyl-D-mannosamine (rxn01322, EC 2.7.1.59, 4.1.3.3)
- Neu5Ac + Cerebroside <=> H2O + GM4 (rxn02821, EC 3.2.1.18)
- Neu5Ac + GT1b <=> H2O + GQ1 (rxn03465, EC 3.2.1.18)
- O2 + 2 H+ + Neu5Ac + 2 Ferrocytochrome b5 <=> H2O + NeuNGc + 2 Ferricytochrome b5 (rxn06047, EC 1.14.18.2)
- O2 + Neu5Ac + AH2 <=> H2O + NeuNGc + A (rxn06048)
- Neu5Ac + LacCer <=> H2O + GM3 (rxn06394, EC 3.2.1.18)
- Neu5Ac + GM1 <=> H2O + GD1a (rxn06760, EC 3.2.1.18)
- Neu5Ac <=> Pyruvate + N-acetyl-beta-D-mannosamine (rxn19038, EC 4.1.3.3)
- O2 + Neu5Ac + Donor-H2 <=> H2O + NeuNGc + Acceptor (rxn20229, EC 1.14.18.2)
- Neu5Ac + G7678-MONOMER <=> MONOMER0-2341 (rxn28661)
- Neu5Ac + GT1b <=> H2O + GQ1b (rxn39584)
- Acetyl-CoA + Neu5Ac <=> CoA + N-acetyl-4-O-acetylneuraminate (rxn49200)
- Acetyl-CoA + Neu5Ac <=> CoA + N-acetyl-7-O-acetylneuraminate (rxn49372)
- Acetyl-CoA + Neu5Ac <=> CoA + N-acetyl-9-O-acetylneuraminate (rxn49736)
- Neu5Ac + ganglioside GT1b (d18:1(4E)/18:0) => H2O + N-acetyl-alpha-neuraminosyl-(2->8)-N-acetyl-alpha-neuraminosyl-(2->3)-beta-D-galactosyl-(1->3)-N-acetyl-beta-D-galactosaminyl-(1->4)-[N-acetyl-alpha-neuraminosyl-(2->8)-N-acetyl-alpha-neuraminosyl-(2->3)]-beta-D-galactosyl-(1->4)-beta-D-glucosyl-(1<->1')-N-(octadecanoyl)-sphing-4-enine (rxn52560)
- Neu5Ac + ganglioside GD1b(d18:1(4E)/18:0) => H2O + ganglioside GT1b (d18:1(4E)/18:0) (rxn52561)